Curated chemical-gene interactions, Comparative Toxicogenomics Database
Organism: Homo sapiens

Interactions in context:
- UGT1A1 protein results in increased glucuronidation of the compound (PMID 14557274)
- UGT1A10 protein results in increased glucuronidation of the compound (PMID 14557274)
- UGT1A7 protein results in increased glucuronidation of the compound (PMID 14557274)
- UGT1A8 protein results in increased glucuronidation of the compound (PMID 14557274)
- UGT1A9 protein results in increased glucuronidation of the compound (PMID 14557274)

Compound: anthrarobin (MeSH C032186)
